Organism: Homo sapiens

Steps, following the curated links (steps without a link are placed after those that make their inputs):

(1) E protein gets palmitoylated
This COVID-19 event has been created by a combination of computational inference (see https://reactome.org/documentation/inferred-events) from SARS-CoV-1 data and manual curation, as described in the summation for the overall SARS-CoV-2 infection pathway.
Viral E protein is modified by palmitoylation at all three cysteine residues. In general, palmitoylation is usually non-enzymatic (Liao et al, 2006, Veit, 2012).
Inputs: palmitoyl-CoA + nascent E
Outputs: CoA-SH + 3xPalmC-E
Location: endoplasmic reticulum lumen
Where:
  CoA-SH = coenzyme A(4-)
  3xPalmC-E: with palmitoylated-L-cysteine at 40, palmitoylated-L-cysteine at 43, palmitoylated-L-cysteine at 44
PMID: 16507314, 22548323
Follows, from another pathway: mRNA4 is translated to protein E
Followed by: step 2

(2) Ubiquination of protein E
This COVID-19 event has been created by a combination of computational inference (see https://reactome.org/documentation/inferred-events) from SARS-CoV-1 data and manual curation, as described in the summation for the overall SARS-CoV-2 infection pathway.
Viral E protein is ubiquitinated both in vitro and in cells (Alvarez et al, 2011).
Inputs: 3xPalmC-E [endoplasmic reticulum lumen] + ubiquitin [endoplasmic reticulum membrane]
Outputs: Ub-3xPalmC-E [endoplasmic reticulum lumen]
Where:
  ubiquitin = any of RPS27A(1-76), UBA52(1-76), UBB(1-76), UBB(153-228), UBB(77-152), UBC(1-76), UBC(153-228), UBC(229-304), UBC(305-380), UBC(381-456), UBC(457-532), UBC(533-608), UBC(609-684), UBC(77-152)
  Ub-3xPalmC-E: with palmitoylated-L-cysteine at 40, palmitoylated-L-cysteine at 43, palmitoylated-L-cysteine at 44, ubiquitinylated lysine at 63
PMID: 20409569
Followed by: step 3

(3) Protein E forms a homopentamer
SARS-CoV-2 protein E forms a pentamer of monomers without disulfide bonds (Mandala et al, 2020).
Inputs: 5 Ub-3xPalmC-E [endoplasmic reticulum lumen]
Outputs: Ub-3xPalmC-E pentamer [endoplasmic reticulum membrane]
Where:
  Ub-3xPalmC-E pentamer = complex of 5 Ub-3xPalmC-E
PMID: 22819936, 33177698
Followed by: step 4

(4) E pentamer is transported to the Golgi
The small envelope protein (E) of the coronavirus SARS‐CoV‐2 localizes to the ER and the ERGIC in HEK 293S cells (Cabrera-Garcia et al, 2021). At 18 to 24 h after initial delivery in HeLa and SW1573 human alveolar cells, amphipol E constructs were seen to partially overlap with the trans-Golgi marker Golgin 97 in the area surrounding the Golgi but not within the cis-Golgi, ultimately residing in the trans-Golgi network (TGN) and associated vesicles. The localization of delivered E to swollen TGN vesicles is likely disease relevant given that progeny virions are known to accumulate in the TGN before cellular egress (Hutchison et al, 2021).
Inputs: Ub-3xPalmC-E pentamer [endoplasmic reticulum membrane]
Outputs: Ub-3xPalmC-E pentamer [Golgi membrane]
PMID: 21524776, 33709461, 21450821, 34237302
Leads on, in another pathway, to: MPP5 binds SARS-CoV-2 E pentamer; E and N are recruited to the M lattice; SARS-CoV-2 E pentamer binds TJP1; SARS-CoV-2 E pentamer transports Ca2+

(5) E protein gets N-glycosylated
This COVID-19 event has been created by a combination of computational inference (see https://reactome.org/documentation/inferred-events) from SARS-CoV-1 data and manual curation, as described in the summation for the overall SARS-CoV-2 infection pathway.
A minor proportion of the E protein is modified by N-linked glycosylation. This variant appears to be more likely to form multimers, and it shows a different membrane topology than the main variant (Yuan et al, 2006).
Inputs: nascent E + nucleotide-sugar
Outputs: N-glycan E + nucleoside 5'-diphosphate(3−) + H+
Location: endoplasmic reticulum lumen
Where:
  N-glycan E: with N-glycosylated residue at 66
PMID: 16684538, 20129637
Follows, from another pathway: mRNA4 is translated to protein E

Members (4): RPS27A, UBA52, UBB, UBC
Severe acute respiratory syndrome coronavirus 2 genes: E

Pathway: Maturation of protein E
Reactome R-HSA-9694493

Parent pathway: Translation of Structural Proteins

This COVID-19 pathway has been created by a combination of computational inference from SARS-CoV-1 data (https://reactome.org/documentation/inferred-events) and manual curation, as described in the summation for the overall SARS-CoV-2 infection pathway.
The envelope protein (E) gets palmitoylated and ubiquitinated after translation. It forms trimers that show porin activity but does not localize to the cell membrane (Tan et al, 2004; Liao et al, 2006; Alvarez et al, 2011)
PMID: 16507314, 15522242, 20409569